Text mining of the figure suggests these Homo sapiens genes: TIGIT, MYD88, ULK1, ATG7

Caption: Virulence factors of Fusobacterium (F.) nucleatum. (A) F. nucleatum has virulence factors, FadA, LPS and Fap2. (B) FadA binds E-cadherin, resulting in Wnt/β-catenin signaling and tumorigenesis, as well as activation of NF-κB and production of proinflammatory cytokines. Annexin A1, upregulated in colorectal cells, complexes with FadA and E-cadherin to further accelerate this pathway. (C) Fap2 interacts with the TIGIT receptor on NK and T-cells, inhibiting their ability to attack tumor cells. (D) Fap2 also binds to the Gal-GalNac polysaccharide expressed by tumor cells, which localized the F. nucleatum to tumor cells. (E) Binding of LPS to TRL-4 results in modulation of mi-RNA expression, in particular miR-18a and miR-4802, thereby disrupting autophagy Created with BioRender.comLPS, Lipopolysaccharide; Fap2, Fusobacterium autotransporter protein 2; TIGIT, T-cell immunoreceptor with Ig and ITIM domains; Ga-GalNac, D-galactose-β (1-3)-N-acetyl-D-galactosamine; TRL-4, Toll-like receptor 4
Paper: Understanding the microbiome: a primer on the role of the microbiome in colorectal neoplasia. Katherine M. Watson, et al. Ann Gastroenterol. 2020 May-Jun;33(3):223-236. PMC7196612, F2
Pathway figure: Virulence factors of Fusobacterium (F.) nucleatum
